Organism: Streptomyces purpurascens

Member: Aklavinone 12-hydroxylase RdmE, gene rdmE, UniProt Q54530, EC 1.14.13.180
  aklavinone + NADPH + O2 + H(+) = epsilon-rhodomycinone + NADP(+) + H2O [RHEA:37835] PMID:10082933
  Cofactors: FAD
  Regulation: Inhibited by phenylglyoxal and 2,3-butanedione. NADP provides a partial protection against inhibition by phenylglyoxal. Increasing the methanol concentration in the assay causes inhibition of the enzyme.

Pathway: carminomycin biosynthesis (antibiotic biosynthesis) in Streptomyces purpurascens.
